DGAT2L6 (Diacylglycerol O-acyltransferase 2-like protein 6, Q6ZPD8), Homo sapiens
============================================================

Lipid metabolism enzyme curated in SwissLipids (SLP:000000305). Curated reactions: 1.

1. (9Z)-octadecenoyl-CoA + 1,2-di-(9Z-octadecenoyl)-sn-glycerol => 1,2,3-tri-(9Z-octadecenoyl)-sn-glycerol + CoA (RHEA:38220)